Equation: (2E,6E)-farnesyl diphosphate = (+)-5-epi-aristolochene + diphosphate
Left side:
- (2E,6E)-farnesyl diphosphate [2-trans,6-trans-farnesyl diphosphate(3−)]: CHEBI:175763; formula C15H25O7P2, charge -3; SMILES CC(C)=CCC/C(C)=C/CC/C(C)=C/COP(=O)([O-])OP(=O)([O-])[O-]
Right side:
- (+)-5-epi-aristolochene: CHEBI:23925; formula C15H24, charge 0; SMILES C=C(C)[C@@H]1CC=C2CCC[C@@H](C)[C@@]2(C)C1
- diphosphate [diphosphate(3−)]: CHEBI:33019; formula HO7P2, charge -3; SMILES O=P([O-])([O-])OP(=O)([O-])O
Reaction SMILES (left to right): CC(C)=CCC/C(C)=C/CC/C(C)=C/COP(=O)([O-])OP(=O)([O-])[O-]>>C=C(C)[C@@H]1CC=C2CCC[C@@H](C)[C@@]2(C)C1.O=P([O-])([O-])OP(=O)([O-])O
Status: approved, chemically balanced.

Enzymes curated in Swiss-Prot (6 proteins, 3 organisms):
- Capsicum annuum (Capsicum pepper): EAS (O65323; experimental; PMID:9816674)
- Nicotiana attenuata (Coyote tobacco): (Q84LF0; experimental; PMID:12009313); EAS (Q84LF1; experimental; PMID:12009313); (Q84LF2; experimental; PMID:12009313); (Q84LG0)
- Nicotiana tabacum (Common tobacco): EAS3 (Q40577; physiological direction left-to-right; experimental; PMID:16375847, PMID:20175559, PMID:25897591, PMID:26378620)

Literature: PMID:16375847

Enzyme classification: EC 4.2.3.61, 5-epiaristolochene synthase
Gene Ontology function: GO:0102698 5-epi-aristolochene synthase activity
Rhea entry RHEA:28635.
